iAM_Pb448: Alternate Carbon Metabolism
Organism: Plasmodium berghei
10 reactions and 8 genes.
The model file names no subsystems; reactions are grouped by the subsystem or pathway that their identifiers have in BiGG, VMH, KEGG or MetaCyc, so a group may be only a fragment of its pathway.

1. Deoxyribose-phosphate aldolase (DRPA), EC 4.1.2.4
   2-Deoxy-D-ribose 5-phosphate <-> Acetaldehyde + Glyceraldehyde 3-phosphate  (cytosol)
   Genes: PBANKA_050580
   Rhea 12823, 12822; KEGG R01066; MetaNetX MNXR97787

2. Glycerol kinase (GLYK), EC 2.7.1.30
   ATP + Glycerol -> ADP + Glycerol 3-phosphate + H+  (cytosol)
   Genes: PBANKA_136430
   Rhea 21644, 21645; KEGG R00847; MetaNetX MNXR100348

3. Gluconokinase (GNK), EC 2.7.1.12
   ATP + D-Gluconate -> 6-Phospho-D-gluconate + ADP + H+  (cytosol)
   Genes: PBANKA_136430
   Rhea 19434, 19436; KEGG R01737; MetaNetX MNXR100390

4. Phosphomannomutase (PMANM), EC 5.4.2.8
   D-Mannose 1-phosphate <-> D-Mannose 6-phosphate  (cytosol)
   Genes: PBANKA_050170
   Rhea 11141, 11143; KEGG R01818; MetaNetX MNXR101729

5. Mannose-6-phosphate isomerase (MAN6PI), EC 5.3.1.8
   D-Mannose 6-phosphate <-> D-Fructose 6-phosphate  (cytosol)
   Genes: PBANKA_122840
   KEGG R01819; MetaNetX MNXR101382

6. D-fructose 6-phosphate phosphatase (F6PP)
   D-Fructose 6-phosphate + H2O -> D-Fructose + Phosphate  (cytosol)
   Genes: PBANKA_142130 or PBANKA_071550
   MetaNetX MNXR99077

7. Hexokinase (D-fructose:ATP) (HEX7), EC 2.7.1.1, 2.7.1.4
   ATP + D-Fructose -> ADP + D-Fructose 6-phosphate + H+  (cytosol)
   Genes: PBANKA_112290
   KEGG R00867; MetaNetX MNXR100614

8. Phosphopentomutase (PPM), EC 5.4.2.7, 5.4.2.2
   Alpha-D-Ribose 1-phosphate <-> Alpha-D-Ribose 5-phosphate  (cytosol)
   Genes: PBANKA_121090
   MetaNetX MNXR103115

9. Hexokinase (D-mannose:ATP) (HEX4), EC 2.7.1.1, 2.7.1.7
   ATP + D-Mannose -> ADP + H+ + D-Mannose 6-phosphate  (cytosol)
   Genes: PBANKA_112290
   Rhea 11028, 11030; KEGG R01326; MetaNetX MNXR95795

10. Phosphoglucomutase (PGMT), EC 5.4.2.2, 5.4.2.8, 5.4.2.5
   D-Glucose 1-phosphate <-> D-Glucose 6-phosphate  (cytosol)
   Genes: PBANKA_121090
   KEGG R08639; MetaNetX MNXR102548